Glycerolipid metabolism in Saccharomyces cerevisiae S288C (part 3 of 3)
Subsystem of yeast-GEM, a genome-scale metabolic model of Saccharomyces cerevisiae S288C, version 9.1.1. It holds 364 reactions and 29 genes.

231. PE phospholipase A2 (1-16:1, 2-18:1), lipid particle (r_3329), EC 3.1.1.3
   H2O + phosphatidylethanolamine (1-16:1, 2-18:1) → H+ + oleate + 1-acylglycerophosphoethanolamine (16:1)  (lipid particle)
   Genes: TGL4 [YKR089C]
   Evidence: PMID 22345606

232. PE phospholipase A2 (1-18:0, 2-16:1), lipid particle (r_3326), EC 3.1.1.3
   H2O + phosphatidylethanolamine (1-18:0, 2-16:1) → H+ + palmitoleate + 1-acylglycerophosphoethanolamine (18:0)  (lipid particle)
   Genes: TGL4 [YKR089C]
   Evidence: PMID 22345606

233. lysoPE (1-18:0) oleoyl-CoA acyltransferase, lipid particle (r_3314), EC 3.1.1.3
   oleoyl-CoA + 1-acylglycerophosphoethanolamine (18:0) → CoA + phosphatidylethanolamine (1-18:0, 2-18:1)  (lipid particle)
   Genes: TGL3 [YMR313C]
   Evidence: PMID 20016004

234. PE phospholipase A2 (1-18:0, 2-18:1), lipid particle (r_3330), EC 3.1.1.3
   H2O + phosphatidylethanolamine (1-18:0, 2-18:1) → H+ + oleate + 1-acylglycerophosphoethanolamine (18:0)  (lipid particle)
   Genes: TGL4 [YKR089C]
   Evidence: PMID 22345606

235. PE phospholipase A2 (1-18:1, 2-16:1), lipid particle (r_3327), EC 3.1.1.3
   H2O + phosphatidylethanolamine (1-18:1, 2-16:1) → H+ + palmitoleate + 1-acylglycerophosphoethanolamine (18:1)  (lipid particle)
   Genes: TGL4 [YKR089C]
   Evidence: PMID 22345606

236. lysoPE (1-18:1) oleoyl-CoA acyltransferase, lipid particle (r_3315), EC 3.1.1.3
   oleoyl-CoA + 1-acylglycerophosphoethanolamine (18:1) → CoA + phosphatidylethanolamine (1-18:1, 2-18:1)  (lipid particle)
   Genes: TGL3 [YMR313C]
   Evidence: PMID 20016004

237. PE phospholipase A2 (1-18:1, 2-18:1), lipid particle (r_3331), EC 3.1.1.3
   H2O + phosphatidylethanolamine (1-18:1, 2-18:1) → H+ + oleate + 1-acylglycerophosphoethanolamine (18:1)  (lipid particle)
   Genes: TGL4 [YKR089C]
   Evidence: PMID 22345606

238. D-Glyceraldehyde:NAD+ oxidoreductase (r_4291), EC 1.2.1.3
   D-glyceraldehyde + H2O + NAD ⇌ 2 H+ + NADH + D-Glycerate  (cytoplasm)
   Genes: HFD1 [YMR110C]
   KEGG R01752; MetaNetX MNXR100310
   Note: added after new annotation (PR #142)

239. Glycerol-2-phosphate phosphohydrolase (r_4342), EC 3.1.3.19
   H2O + glycerol 2-phosphate(2-) → glycerol + phosphate  (cytoplasm)
   KEGG R01043; MetaNetX MNXR99852
   Note: added after the Biolog update (PR #149); rhea:13105;glycerol 2-phosphate(2-)_P Source

240. glycerol-1-phosphate phosphohydrolase (r_4435)
   H2O + glycerol 1-phosphate → glycerol + phosphate  (cytoplasm)
   Genes: GPP1 [YIL053W] or GPP2 [YER062C]
   KEGG R08658; MetaNetX MNXR149860
   Note: added after the Biolog update (PR #149); glycerol 1-phosphate_P Source

241. PA phosphatase (1-16:0, 2-16:1), vacuolar membrane (r_2352), EC 3.1.3.4, 3.1.3.81
   phosphatidate (1-16:0, 2-16:1) + H2O → phosphate + diglyceride (1-16:0, 2-16:1) + 2 H+  (vacuolar membrane)
   Genes: DPP1 [YDR284C]
   Evidence: PMID 22345606
   Note: model.S(1658,1044) curated (PR #222)

242. PA phosphatase (1-16:0, 2-18:1), vacuolar membrane (r_2353), EC 3.1.3.4, 3.1.3.81
   H2O + phosphatidate (1-16:0, 2-18:1) → phosphate + diglyceride (1-16:0, 2-18:1) + 2 H+  (vacuolar membrane)
   Genes: DPP1 [YDR284C]
   Evidence: PMID 22345606
   Note: model.S(1658,1045) curated (PR #222)

243. PA phosphatase (1-16:1, 2-16:1), vacuolar membrane (r_2354), EC 3.1.3.4, 3.1.3.81
   H2O + phosphatidate (1-16:1, 2-16:1) → phosphate + diglyceride (1-16:1, 2-16:1) + 2 H+  (vacuolar membrane)
   Genes: DPP1 [YDR284C]
   Evidence: PMID 22345606
   Note: model.S(1658,1046) curated (PR #222)

244. PA phosphatase (1-16:1, 2-18:1), vacuolar membrane (r_2355), EC 3.1.3.4, 3.1.3.81
   H2O + phosphatidate (1-16:1, 2-18:1) → phosphate + diglyceride (1-16:1, 2-18:1) + 2 H+  (vacuolar membrane)
   Genes: DPP1 [YDR284C]
   Evidence: PMID 22345606
   Note: model.S(1658,1047) curated (PR #222)

245. PA phosphatase (1-18:0, 2-16:1), vacuolar membrane (r_2356), EC 3.1.3.4, 3.1.3.81
   H2O + phosphatidate (1-18:0, 2-16:1) → phosphate + diglyceride (1-18:0, 2-16:1) + 2 H+  (vacuolar membrane)
   Genes: DPP1 [YDR284C]
   Evidence: PMID 22345606
   Note: model.S(1658,1048) curated (PR #222)

246. PA phosphatase (1-18:0, 2-18:1), vacuolar membrane (r_2357), EC 3.1.3.4, 3.1.3.81
   H2O + phosphatidate (1-18:0, 2-18:1) → phosphate + diglyceride (1-18:0, 2-18:1) + 2 H+  (vacuolar membrane)
   Genes: DPP1 [YDR284C]
   Evidence: PMID 22345606
   Note: model.S(1658,1049) curated (PR #222)

247. PA phosphatase (1-18:1, 2-16:1), vacuolar membrane (r_2358), EC 3.1.3.4, 3.1.3.81
   H2O + phosphatidate (1-18:1, 2-16:1) → phosphate + diglyceride (1-18:1, 2-16:1) + 2 H+  (vacuolar membrane)
   Genes: DPP1 [YDR284C]
   Evidence: PMID 22345606
   Note: model.S(1658,1050) curated (PR #222)

248. PA phosphatase (1-18:1, 2-18:1), vacuolar membrane (r_2359), EC 3.1.3.4, 3.1.3.81
   H2O + phosphatidate (1-18:1, 2-18:1) → phosphate + diglyceride (1-18:1, 2-18:1) + 2 H+  (vacuolar membrane)
   Genes: DPP1 [YDR284C]
   Evidence: PMID 22345606
   Note: model.S(1658,1051) curated (PR #222)

249. PA phosphatase (1-16:0, 2-16:1), Golgi membrane (r_2360), EC 3.1.3.-, 3.1.3.4
   phosphatidate (1-16:0, 2-16:1) + H2O → phosphate + diglyceride (1-16:0, 2-16:1) + 2 H+  (Golgi membrane)
   Genes: LPP1 [YDR503C]
   Evidence: PMID 22345606
   Note: model.S(1640,1052) curated (PR #222)

250. PA phosphatase (1-16:0, 2-18:1), Golgi membrane (r_2361), EC 3.1.3.-, 3.1.3.4
   H2O + phosphatidate (1-16:0, 2-18:1) → phosphate + diglyceride (1-16:0, 2-18:1) + 2 H+  (Golgi membrane)
   Genes: LPP1 [YDR503C]
   Evidence: PMID 22345606
   Note: model.S(1640,1053) curated (PR #222)

251. PA phosphatase (1-16:1, 2-16:1), Golgi membrane (r_2362), EC 3.1.3.-, 3.1.3.4
   H2O + phosphatidate (1-16:1, 2-16:1) → phosphate + diglyceride (1-16:1, 2-16:1) + 2 H+  (Golgi membrane)
   Genes: LPP1 [YDR503C]
   Evidence: PMID 22345606
   Note: model.S(1640,1054) curated (PR #222)

252. PA phosphatase (1-16:1, 2-18:1), Golgi membrane (r_2363), EC 3.1.3.-, 3.1.3.4
   H2O + phosphatidate (1-16:1, 2-18:1) → phosphate + diglyceride (1-16:1, 2-18:1) + 2 H+  (Golgi membrane)
   Genes: LPP1 [YDR503C]
   Evidence: PMID 22345606
   Note: model.S(1640,1055) curated (PR #222)

253. PA phosphatase (1-18:0, 2-16:1), Golgi membrane (r_2364), EC 3.1.3.-, 3.1.3.4
   H2O + phosphatidate (1-18:0, 2-16:1) → phosphate + diglyceride (1-18:0, 2-16:1) + 2 H+  (Golgi membrane)
   Genes: LPP1 [YDR503C]
   Evidence: PMID 22345606
   Note: model.S(1640,1056) curated (PR #222)

254. PA phosphatase (1-18:0, 2-18:1), Golgi membrane (r_2365), EC 3.1.3.-, 3.1.3.4
   H2O + phosphatidate (1-18:0, 2-18:1) → phosphate + diglyceride (1-18:0, 2-18:1) + 2 H+  (Golgi membrane)
   Genes: LPP1 [YDR503C]
   Evidence: PMID 22345606
   Note: model.S(1640,1057) curated (PR #222)

255. PA phosphatase (1-18:1, 2-16:1), Golgi membrane (r_2366), EC 3.1.3.-, 3.1.3.4
   H2O + phosphatidate (1-18:1, 2-16:1) → phosphate + diglyceride (1-18:1, 2-16:1) + 2 H+  (Golgi membrane)
   Genes: LPP1 [YDR503C]
   Evidence: PMID 22345606
   Note: model.S(1640,1058) curated (PR #222)

256. PA phosphatase (1-18:1, 2-18:1), Golgi membrane (r_2367), EC 3.1.3.-, 3.1.3.4
   H2O + phosphatidate (1-18:1, 2-18:1) → phosphate + diglyceride (1-18:1, 2-18:1) + 2 H+  (Golgi membrane)
   Genes: LPP1 [YDR503C]
   Evidence: PMID 22345606
   Note: model.S(1640,1059) curated (PR #222)

257. diacylglycerol acyltransferase (1-16:0, 2-16:1, 3-16:0), lipid particle (r_2400), EC 2.3.1.20, 2.3.1.22
   palmitoyl-CoA + diglyceride (1-16:0, 2-16:1) → CoA + triglyceride (1-16:0, 2-16:1, 3-16:0)  (lipid particle)
   Genes: DGA1 [YOR245C]
   Evidence: PMID 22345606

258. TAG lipase (1-16:0, 2-16:1, 3-16:0), lipid particle (r_3264), EC 3.1.1.-, 3.1.1.3
   triglyceride (1-16:0, 2-16:1, 3-16:0) + H2O → H+ + palmitate + diglyceride (1-16:0, 2-16:1)  (lipid particle)
   Genes: LDH1 [YBR204C] or TGL4 [YKR089C] or TGL3 [YMR313C] or TGL5 [YOR081C] or ATG15 [YCR068W]
   Evidence: PMID 22345606

259. diacylglycerol acyltransferase (1-16:0, 2-16:1, 3-16:1), lipid particle (r_2408), EC 2.3.1.20, 2.3.1.22
   palmitoleoyl-CoA(4-) + diglyceride (1-16:0, 2-16:1) → CoA + triglyceride (1-16:0, 2-16:1, 3-16:1)  (lipid particle)
   Genes: DGA1 [YOR245C]
   Evidence: PMID 22345606

260. TAG lipase (1-16:0, 2-16:1, 3-16:1), lipid particle (r_3265), EC 3.1.1.-, 3.1.1.3
   triglyceride (1-16:0, 2-16:1, 3-16:1) + H2O → H+ + palmitoleate + diglyceride (1-16:0, 2-16:1)  (lipid particle)
   Genes: LDH1 [YBR204C] or TGL4 [YKR089C] or TGL3 [YMR313C] or TGL5 [YOR081C]
   Evidence: PMID 22345606

261. diacylglycerol acyltransferase (1-16:0, 2-16:1, 3-18:0), lipid particle (r_2416), EC 2.3.1.20, 2.3.1.22
   stearoyl-CoA + diglyceride (1-16:0, 2-16:1) → CoA + triglyceride (1-16:0, 2-16:1, 3-18:0)  (lipid particle)
   Genes: DGA1 [YOR245C]
   Evidence: PMID 22345606

262. TAG lipase (1-16:0, 2-16:1, 3-18:0), lipid particle (r_3266), EC 3.1.1.-, 3.1.1.3
   triglyceride (1-16:0, 2-16:1, 3-18:0) + H2O → H+ + stearate + diglyceride (1-16:0, 2-16:1)  (lipid particle)
   Genes: LDH1 [YBR204C] or TGL4 [YKR089C] or TGL3 [YMR313C] or TGL5 [YOR081C]
   Evidence: PMID 22345606

263. diacylglycerol acyltransferase (1-16:0, 2-16:1, 3-18:1), lipid particle (r_2424), EC 2.3.1.20, 2.3.1.22
   oleoyl-CoA + diglyceride (1-16:0, 2-16:1) → CoA + triglyceride (1-16:0, 2-16:1, 3-18:1)  (lipid particle)
   Genes: DGA1 [YOR245C]
   Evidence: PMID 22345606

264. TAG lipase (1-16:0, 2-16:1, 3-18:1), lipid particle (r_3267), EC 3.1.1.-, 3.1.1.3
   triglyceride (1-16:0, 2-16:1, 3-18:1) + H2O → H+ + oleate + diglyceride (1-16:0, 2-16:1)  (lipid particle)
   Genes: LDH1 [YBR204C] or TGL4 [YKR089C] or TGL3 [YMR313C] or TGL5 [YOR081C]
   Evidence: PMID 22345606

265. DAG lipase (1-16:0, 2-16:1), lipid particle (r_3296), EC 3.1.1.3
   diglyceride (1-16:0, 2-16:1) + H2O → H+ + palmitoleate + 1-monoglyceride (16:0)  (lipid particle)
   Genes: TGL3 [YMR313C]
   Evidence: PMID 22345606

266. MAG lipase (1-16:0), lipid particle (r_3308), EC 3.1.1.23
   H2O + 1-monoglyceride (16:0) → H+ + palmitate + glycerol  (lipid particle)
   Genes: YJU3 [YKL094W]
   Evidence: PMID 22345606

267. diacylglycerol acyltransferase (1-16:0, 2-18:1, 3-16:0), lipid particle (r_2401), EC 2.3.1.20, 2.3.1.22
   palmitoyl-CoA + diglyceride (1-16:0, 2-18:1) → CoA + triglyceride (1-16:0, 2-18:1, 3-16:0)  (lipid particle)
   Genes: DGA1 [YOR245C]
   Evidence: PMID 22345606

268. TAG lipase (1-16:0, 2-18:1, 3-16:0), lipid particle (r_3280), EC 3.1.1.-, 3.1.1.3
   triglyceride (1-16:0, 2-18:1, 3-16:0) + H2O → H+ + palmitate + diglyceride (1-16:0, 2-18:1)  (lipid particle)
   Genes: LDH1 [YBR204C] or TGL4 [YKR089C] or TGL3 [YMR313C] or TGL5 [YOR081C]
   Evidence: PMID 22345606

269. diacylglycerol acyltransferase (1-16:0, 2-18:1, 3-16:1), lipid particle (r_2409), EC 2.3.1.20, 2.3.1.22
   palmitoleoyl-CoA(4-) + diglyceride (1-16:0, 2-18:1) → CoA + triglyceride (1-16:0, 2-18:1, 3-16:1)  (lipid particle)
   Genes: DGA1 [YOR245C]
   Evidence: PMID 22345606

270. TAG lipase (1-16:0, 2-18:1, 3-16:1), lipid particle (r_3281), EC 3.1.1.-, 3.1.1.3
   triglyceride (1-16:0, 2-18:1, 3-16:1) + H2O → H+ + palmitoleate + diglyceride (1-16:0, 2-18:1)  (lipid particle)
   Genes: LDH1 [YBR204C] or TGL4 [YKR089C] or TGL3 [YMR313C] or TGL5 [YOR081C]
   Evidence: PMID 22345606

271. diacylglycerol acyltransferase (1-16:0, 2-18:1, 3-18:0), lipid particle (r_2417), EC 2.3.1.20, 2.3.1.22
   stearoyl-CoA + diglyceride (1-16:0, 2-18:1) → CoA + triglyceride (1-16:0, 2-18:1, 3-18:0)  (lipid particle)
   Genes: DGA1 [YOR245C]
   Evidence: PMID 22345606

272. TAG lipase (1-16:0, 2-18:1, 3-18:0), lipid particle (r_3282), EC 3.1.1.-, 3.1.1.3
   triglyceride (1-16:0, 2-18:1, 3-18:0) + H2O → H+ + stearate + diglyceride (1-16:0, 2-18:1)  (lipid particle)
   Genes: LDH1 [YBR204C] or TGL4 [YKR089C] or TGL3 [YMR313C] or TGL5 [YOR081C]
   Evidence: PMID 22345606

273. diacylglycerol acyltransferase (1-16:0, 2-18:1, 3-18:1), lipid particle (r_2425), EC 2.3.1.20, 2.3.1.22
   oleoyl-CoA + diglyceride (1-16:0, 2-18:1) → CoA + triglyceride (1-16:0, 2-18:1, 3-18:1)  (lipid particle)
   Genes: DGA1 [YOR245C]
   Evidence: PMID 22345606

274. TAG lipase (1-16:0, 2-18:1, 3-18:1), lipid particle (r_3283), EC 3.1.1.-, 3.1.1.3
   triglyceride (1-16:0, 2-18:1, 3-18:1) + H2O → H+ + oleate + diglyceride (1-16:0, 2-18:1)  (lipid particle)
   Genes: LDH1 [YBR204C] or TGL4 [YKR089C] or TGL3 [YMR313C] or TGL5 [YOR081C]
   Evidence: PMID 22345606

275. DAG lipase (1-16:0, 2-18:1), lipid particle (r_3300), EC 3.1.1.3
   diglyceride (1-16:0, 2-18:1) + H2O → H+ + oleate + 1-monoglyceride (16:0)  (lipid particle)
   Genes: TGL3 [YMR313C]
   Evidence: PMID 22345606

276. diacylglycerol acyltransferase (1-16:1, 2-16:1, 3-16:0), lipid particle (r_2402), EC 2.3.1.20, 2.3.1.22
   palmitoyl-CoA + diglyceride (1-16:1, 2-16:1) → CoA + triglyceride (1-16:1, 2-16:1, 3-16:0)  (lipid particle)
   Genes: DGA1 [YOR245C]
   Evidence: PMID 22345606

277. TAG lipase (1-16:1, 2-16:1, 3-16:0), lipid particle (r_3268), EC 3.1.1.-, 3.1.1.3
   triglyceride (1-16:1, 2-16:1, 3-16:0) + H2O → H+ + palmitate + diglyceride (1-16:1, 2-16:1)  (lipid particle)
   Genes: LDH1 [YBR204C] or TGL4 [YKR089C] or TGL3 [YMR313C] or TGL5 [YOR081C]
   Evidence: PMID 22345606

278. diacylglycerol acyltransferase (1-16:1, 2-16:1, 3-16:1), lipid particle (r_2410), EC 2.3.1.20, 2.3.1.22
   palmitoleoyl-CoA(4-) + diglyceride (1-16:1, 2-16:1) → CoA + triglyceride (1-16:1, 2-16:1, 3-16:1)  (lipid particle)
   Genes: DGA1 [YOR245C]
   Evidence: PMID 22345606

279. TAG lipase (1-16:1, 2-16:1, 3-16:1), lipid particle (r_3269), EC 3.1.1.-, 3.1.1.3
   triglyceride (1-16:1, 2-16:1, 3-16:1) + H2O → H+ + palmitoleate + diglyceride (1-16:1, 2-16:1)  (lipid particle)
   Genes: LDH1 [YBR204C] or TGL4 [YKR089C] or TGL3 [YMR313C] or TGL5 [YOR081C]
   Evidence: PMID 22345606

280. diacylglycerol acyltransferase (1-16:1, 2-16:1, 3-18:0), lipid particle (r_2418), EC 2.3.1.20, 2.3.1.22
   stearoyl-CoA + diglyceride (1-16:1, 2-16:1) → CoA + triglyceride (1-16:1, 2-16:1, 3-18:0)  (lipid particle)
   Genes: DGA1 [YOR245C]
   Evidence: PMID 22345606

281. TAG lipase (1-16:1, 2-16:1, 3-18:0), lipid particle (r_3270), EC 3.1.1.-, 3.1.1.3
   triglyceride (1-16:1, 2-16:1, 3-18:0) + H2O → H+ + stearate + diglyceride (1-16:1, 2-16:1)  (lipid particle)
   Genes: LDH1 [YBR204C] or TGL4 [YKR089C] or TGL3 [YMR313C] or TGL5 [YOR081C]
   Evidence: PMID 22345606

282. diacylglycerol acyltransferase (1-16:1, 2-16:1, 3-18:1), lipid particle (r_2426), EC 2.3.1.20, 2.3.1.22
   oleoyl-CoA + diglyceride (1-16:1, 2-16:1) → CoA + triglyceride (1-16:1, 2-16:1, 3-18:1)  (lipid particle)
   Genes: DGA1 [YOR245C]
   Evidence: PMID 22345606

283. TAG lipase (1-16:1, 2-16:1, 3-18:1), lipid particle (r_3271), EC 3.1.1.-, 3.1.1.3
   triglyceride (1-16:1, 2-16:1, 3-18:1) + H2O → H+ + oleate + diglyceride (1-16:1, 2-16:1)  (lipid particle)
   Genes: LDH1 [YBR204C] or TGL4 [YKR089C] or TGL3 [YMR313C] or TGL5 [YOR081C]
   Evidence: PMID 22345606

284. DAG lipase (1-16:1, 2-16:1), lipid particle (r_3297), EC 3.1.1.3
   diglyceride (1-16:1, 2-16:1) + H2O → H+ + palmitoleate + 1-monoglyceride (16:1)  (lipid particle)
   Genes: ATG15 [YCR068W] or TGL3 [YMR313C]
   Evidence: PMID 22345606

285. MAG lipase (1-16:1), lipid particle (r_3309), EC 3.1.1.23
   H2O + 1-monoglyceride (16:1) → H+ + palmitoleate + glycerol  (lipid particle)
   Genes: YJU3 [YKL094W]
   Evidence: PMID 22345606

286. diacylglycerol acyltransferase (1-16:1, 2-18:1, 3-16:0), lipid particle (r_2403), EC 2.3.1.20, 2.3.1.22
   palmitoyl-CoA + diglyceride (1-16:1, 2-18:1) → CoA + triglyceride (1-16:1, 2-18:1, 3-16:0)  (lipid particle)
   Genes: DGA1 [YOR245C]
   Evidence: PMID 22345606

287. TAG lipase (1-16:1, 2-18:1, 3-16:0), lipid particle (r_3284), EC 3.1.1.-, 3.1.1.3
   triglyceride (1-16:1, 2-18:1, 3-16:0) + H2O → H+ + palmitate + diglyceride (1-16:1, 2-18:1)  (lipid particle)
   Genes: LDH1 [YBR204C] or TGL4 [YKR089C] or TGL3 [YMR313C] or TGL5 [YOR081C]
   Evidence: PMID 22345606

288. diacylglycerol acyltransferase (1-16:1, 2-18:1, 3-16:1), lipid particle (r_2411), EC 2.3.1.20, 2.3.1.22
   palmitoleoyl-CoA(4-) + diglyceride (1-16:1, 2-18:1) → CoA + triglyceride (1-16:1, 2-18:1, 3-16:1)  (lipid particle)
   Genes: DGA1 [YOR245C]
   Evidence: PMID 22345606

289. TAG lipase (1-16:1, 2-18:1, 3-16:1), lipid particle (r_3285), EC 3.1.1.-, 3.1.1.3
   triglyceride (1-16:1, 2-18:1, 3-16:1) + H2O → H+ + palmitoleate + diglyceride (1-16:1, 2-18:1)  (lipid particle)
   Genes: LDH1 [YBR204C] or TGL4 [YKR089C] or TGL3 [YMR313C] or TGL5 [YOR081C]
   Evidence: PMID 22345606

290. diacylglycerol acyltransferase (1-16:1, 2-18:1, 3-18:0), lipid particle (r_2419), EC 2.3.1.20, 2.3.1.22
   stearoyl-CoA + diglyceride (1-16:1, 2-18:1) → CoA + triglyceride (1-16:1, 2-18:1, 3-18:0)  (lipid particle)
   Genes: DGA1 [YOR245C]
   Evidence: PMID 22345606

291. TAG lipase (1-16:1, 2-18:1, 3-18:0), lipid particle (r_3286), EC 3.1.1.-, 3.1.1.3
   triglyceride (1-16:1, 2-18:1, 3-18:0) + H2O → H+ + stearate + diglyceride (1-16:1, 2-18:1)  (lipid particle)
   Genes: LDH1 [YBR204C] or TGL4 [YKR089C] or TGL3 [YMR313C] or TGL5 [YOR081C]
   Evidence: PMID 22345606

292. diacylglycerol acyltransferase (1-16:1, 2-18:1, 3-18:1), lipid particle (r_2427), EC 2.3.1.20, 2.3.1.22
   oleoyl-CoA + diglyceride (1-16:1, 2-18:1) → CoA + triglyceride (1-16:1, 2-18:1, 3-18:1)  (lipid particle)
   Genes: DGA1 [YOR245C]
   Evidence: PMID 22345606

293. TAG lipase (1-16:1, 2-18:1, 3-18:1), lipid particle (r_3287), EC 3.1.1.-, 3.1.1.3
   triglyceride (1-16:1, 2-18:1, 3-18:1) + H2O → H+ + oleate + diglyceride (1-16:1, 2-18:1)  (lipid particle)
   Genes: LDH1 [YBR204C] or TGL4 [YKR089C] or TGL3 [YMR313C] or TGL5 [YOR081C]
   Evidence: PMID 22345606

294. DAG lipase (1-16:1, 2-18:1), lipid particle (r_3301), EC 3.1.1.3
   diglyceride (1-16:1, 2-18:1) + H2O → H+ + oleate + 1-monoglyceride (16:1)  (lipid particle)
   Genes: TGL3 [YMR313C]
   Evidence: PMID 22345606

295. diacylglycerol acyltransferase (1-18:0, 2-16:1, 3-16:0), lipid particle (r_2404), EC 2.3.1.20, 2.3.1.22
   palmitoyl-CoA + diglyceride (1-18:0, 2-16:1) → CoA + triglyceride (1-18:0, 2-16:1, 3-16:0)  (lipid particle)
   Genes: DGA1 [YOR245C]
   Evidence: PMID 22345606

296. TAG lipase (1-18:0, 2-16:1, 3-16:0), lipid particle (r_3272), EC 3.1.1.-, 3.1.1.3
   triglyceride (1-18:0, 2-16:1, 3-16:0) + H2O → H+ + palmitate + diglyceride (1-18:0, 2-16:1)  (lipid particle)
   Genes: LDH1 [YBR204C] or TGL4 [YKR089C] or TGL3 [YMR313C] or TGL5 [YOR081C]
   Evidence: PMID 22345606

297. diacylglycerol acyltransferase (1-18:0, 2-16:1, 3-16:1), lipid particle (r_2412), EC 2.3.1.20, 2.3.1.22
   palmitoleoyl-CoA(4-) + diglyceride (1-18:0, 2-16:1) → CoA + triglyceride (1-18:0, 2-16:1, 3-16:1)  (lipid particle)
   Genes: DGA1 [YOR245C]
   Evidence: PMID 22345606

298. TAG lipase (1-18:0, 2-16:1, 3-16:1), lipid particle (r_3273), EC 3.1.1.-, 3.1.1.3
   triglyceride (1-18:0, 2-16:1, 3-16:1) + H2O → H+ + palmitoleate + diglyceride (1-18:0, 2-16:1)  (lipid particle)
   Genes: LDH1 [YBR204C] or TGL4 [YKR089C] or TGL3 [YMR313C] or TGL5 [YOR081C]
   Evidence: PMID 22345606

299. diacylglycerol acyltransferase (1-18:0, 2-16:1, 3-18:0), lipid particle (r_2420), EC 2.3.1.20, 2.3.1.22
   stearoyl-CoA + diglyceride (1-18:0, 2-16:1) → CoA + triglyceride (1-18:0, 2-16:1, 3-18:0)  (lipid particle)
   Genes: DGA1 [YOR245C]
   Evidence: PMID 22345606

300. TAG lipase (1-18:0, 2-16:1, 3-18:0), lipid particle (r_3274), EC 3.1.1.-, 3.1.1.3
   triglyceride (1-18:0, 2-16:1, 3-18:0) + H2O → H+ + stearate + diglyceride (1-18:0, 2-16:1)  (lipid particle)
   Genes: LDH1 [YBR204C] or TGL4 [YKR089C] or TGL3 [YMR313C] or TGL5 [YOR081C]
   Evidence: PMID 22345606

301. diacylglycerol acyltransferase (1-18:0, 2-16:1, 3-18:1), lipid particle (r_2428), EC 2.3.1.20, 2.3.1.22
   oleoyl-CoA + diglyceride (1-18:0, 2-16:1) → CoA + triglyceride (1-18:0, 2-16:1, 3-18:1)  (lipid particle)
   Genes: DGA1 [YOR245C]
   Evidence: PMID 22345606

302. TAG lipase (1-18:0, 2-16:1, 3-18:1), lipid particle (r_3275), EC 3.1.1.-, 3.1.1.3
   triglyceride (1-18:0, 2-16:1, 3-18:1) + H2O → H+ + oleate + diglyceride (1-18:0, 2-16:1)  (lipid particle)
   Genes: LDH1 [YBR204C] or TGL4 [YKR089C] or TGL3 [YMR313C] or TGL5 [YOR081C]
   Evidence: PMID 22345606

303. DAG lipase (1-18:0, 2-16:1), lipid particle (r_3298), EC 3.1.1.3
   diglyceride (1-18:0, 2-16:1) + H2O → H+ + palmitoleate + 1-monoglyceride (18:0)  (lipid particle)
   Genes: TGL3 [YMR313C]
   Evidence: PMID 22345606

304. MAG lipase (1-18:0), lipid particle (r_3310), EC 3.1.1.23
   H2O + 1-monoglyceride (18:0) → H+ + stearate + glycerol  (lipid particle)
   Genes: YJU3 [YKL094W]
   Evidence: PMID 22345606

305. diacylglycerol acyltransferase (1-18:0, 2-18:1, 3-16:0), lipid particle (r_2405), EC 2.3.1.20, 2.3.1.22
   palmitoyl-CoA + diglyceride (1-18:0, 2-18:1) → CoA + triglyceride (1-18:0, 2-18:1, 3-16:0)  (lipid particle)
   Genes: DGA1 [YOR245C]
   Evidence: PMID 22345606

306. TAG lipase (1-18:0, 2-18:1, 3-16:0), lipid particle (r_3288), EC 3.1.1.-, 3.1.1.3
   triglyceride (1-18:0, 2-18:1, 3-16:0) + H2O → H+ + palmitate + diglyceride (1-18:0, 2-18:1)  (lipid particle)
   Genes: LDH1 [YBR204C] or TGL4 [YKR089C] or TGL3 [YMR313C] or TGL5 [YOR081C]
   Evidence: PMID 22345606

307. diacylglycerol acyltransferase (1-18:0, 2-18:1, 3-16:1), lipid particle (r_2413), EC 2.3.1.20, 2.3.1.22
   palmitoleoyl-CoA(4-) + diglyceride (1-18:0, 2-18:1) → CoA + triglyceride (1-18:0, 2-18:1, 3-16:1)  (lipid particle)
   Genes: DGA1 [YOR245C]
   Evidence: PMID 22345606

308. TAG lipase (1-18:0, 2-18:1, 3-16:1), lipid particle (r_3289), EC 3.1.1.-, 3.1.1.3
   triglyceride (1-18:0, 2-18:1, 3-16:1) + H2O → H+ + palmitoleate + diglyceride (1-18:0, 2-18:1)  (lipid particle)
   Genes: LDH1 [YBR204C] or TGL4 [YKR089C] or TGL3 [YMR313C] or TGL5 [YOR081C]
   Evidence: PMID 22345606

309. diacylglycerol acyltransferase (1-18:0, 2-18:1, 3-18:0), lipid particle (r_2421), EC 2.3.1.20, 2.3.1.22
   stearoyl-CoA + diglyceride (1-18:0, 2-18:1) → CoA + triglyceride (1-18:0, 2-18:1, 3-18:0)  (lipid particle)
   Genes: DGA1 [YOR245C]
   Evidence: PMID 22345606

310. TAG lipase (1-18:0, 2-18:1, 3-18:0), lipid particle (r_3290), EC 3.1.1.-, 3.1.1.3
   triglyceride (1-18:0, 2-18:1, 3-18:0) + H2O → H+ + stearate + diglyceride (1-18:0, 2-18:1)  (lipid particle)
   Genes: LDH1 [YBR204C] or TGL4 [YKR089C] or TGL3 [YMR313C] or TGL5 [YOR081C]
   Evidence: PMID 22345606

311. diacylglycerol acyltransferase (1-18:0, 2-18:1, 3-18:1), lipid particle (r_2429), EC 2.3.1.20, 2.3.1.22
   oleoyl-CoA + diglyceride (1-18:0, 2-18:1) → CoA + triglyceride (1-18:0, 2-18:1, 3-18:1)  (lipid particle)
   Genes: DGA1 [YOR245C]
   Evidence: PMID 22345606

312. TAG lipase (1-18:0, 2-18:1, 3-18:1), lipid particle (r_3291), EC 3.1.1.-, 3.1.1.3
   triglyceride (1-18:0, 2-18:1, 3-18:1) + H2O → H+ + oleate + diglyceride (1-18:0, 2-18:1)  (lipid particle)
   Genes: LDH1 [YBR204C] or TGL4 [YKR089C] or TGL3 [YMR313C] or TGL5 [YOR081C]
   Evidence: PMID 22345606

313. DAG lipase (1-18:0, 2-18:1), lipid particle (r_3302), EC 3.1.1.3
   diglyceride (1-18:0, 2-18:1) + H2O → H+ + oleate + 1-monoglyceride (18:0)  (lipid particle)
   Genes: TGL3 [YMR313C]
   Evidence: PMID 22345606

314. diacylglycerol acyltransferase (1-18:1, 2-16:1, 3-16:0), lipid particle (r_2406), EC 2.3.1.20, 2.3.1.22
   palmitoyl-CoA + diglyceride (1-18:1, 2-16:1) → CoA + triglyceride (1-18:1, 2-16:1, 3-16:0)  (lipid particle)
   Genes: DGA1 [YOR245C]
   Evidence: PMID 22345606

315. TAG lipase (1-18:1, 2-16:1, 3-16:0), lipid particle (r_3276), EC 3.1.1.-, 3.1.1.3
   triglyceride (1-18:1, 2-16:1, 3-16:0) + H2O → H+ + palmitate + diglyceride (1-18:1, 2-16:1)  (lipid particle)
   Genes: LDH1 [YBR204C] or TGL4 [YKR089C] or TGL3 [YMR313C] or TGL5 [YOR081C]
   Evidence: PMID 22345606

316. diacylglycerol acyltransferase (1-18:1, 2-16:1, 3-16:1), lipid particle (r_2414), EC 2.3.1.20, 2.3.1.22
   palmitoleoyl-CoA(4-) + diglyceride (1-18:1, 2-16:1) → CoA + triglyceride (1-18:1, 2-16:1, 3-16:1)  (lipid particle)
   Genes: DGA1 [YOR245C]
   Evidence: PMID 22345606

317. TAG lipase (1-18:1, 2-16:1, 3-16:1), lipid particle (r_3277), EC 3.1.1.-, 3.1.1.3
   triglyceride (1-18:1, 2-16:1, 3-16:1) + H2O → H+ + palmitoleate + diglyceride (1-18:1, 2-16:1)  (lipid particle)
   Genes: LDH1 [YBR204C] or TGL4 [YKR089C] or TGL3 [YMR313C] or TGL5 [YOR081C]
   Evidence: PMID 22345606

318. diacylglycerol acyltransferase (1-18:1, 2-16:1, 3-18:0), lipid particle (r_2422), EC 2.3.1.20, 2.3.1.22
   stearoyl-CoA + diglyceride (1-18:1, 2-16:1) → CoA + triglyceride (1-18:1, 2-16:1, 3-18:0)  (lipid particle)
   Genes: DGA1 [YOR245C]
   Evidence: PMID 22345606

319. TAG lipase (1-18:1, 2-16:1, 3-18:0), lipid particle (r_3278), EC 3.1.1.-, 3.1.1.3
   triglyceride (1-18:1, 2-16:1, 3-18:0) + H2O → H+ + stearate + diglyceride (1-18:1, 2-16:1)  (lipid particle)
   Genes: LDH1 [YBR204C] or TGL4 [YKR089C] or TGL3 [YMR313C] or TGL5 [YOR081C]
   Evidence: PMID 22345606

320. diacylglycerol acyltransferase (1-18:1, 2-16:1, 3-18:1), lipid particle (r_2430), EC 2.3.1.20, 2.3.1.22
   oleoyl-CoA + diglyceride (1-18:1, 2-16:1) → CoA + triglyceride (1-18:1, 2-16:1, 3-18:1)  (lipid particle)
   Genes: DGA1 [YOR245C]
   Evidence: PMID 22345606

321. TAG lipase (1-18:1, 2-16:1, 3-18:1), lipid particle (r_3279), EC 3.1.1.-, 3.1.1.3
   triglyceride (1-18:1, 2-16:1, 3-18:1) + H2O → H+ + oleate + diglyceride (1-18:1, 2-16:1)  (lipid particle)
   Genes: LDH1 [YBR204C] or TGL4 [YKR089C] or TGL3 [YMR313C] or TGL5 [YOR081C]
   Evidence: PMID 22345606

322. DAG lipase (1-18:1, 2-16:1), lipid particle (r_3299), EC 3.1.1.3
   diglyceride (1-18:1, 2-16:1) + H2O → H+ + palmitoleate + 1-monoglyceride (18:1)  (lipid particle)
   Genes: TGL3 [YMR313C]
   Evidence: PMID 22345606

323. MAG lipase (1-18:1), lipid particle (r_3311), EC 3.1.1.23
   H2O + 1-monoglyceride (18:1) → H+ + oleate + glycerol  (lipid particle)
   Genes: YJU3 [YKL094W]
   Evidence: PMID 22345606

324. diacylglycerol acyltransferase (1-18:1, 2-18:1, 3-16:0), lipid particle (r_2407), EC 2.3.1.20, 2.3.1.22
   palmitoyl-CoA + diglyceride (1-18:1, 2-18:1) → CoA + triglyceride (1-18:1, 2-18:1, 3-16:0)  (lipid particle)
   Genes: DGA1 [YOR245C]
   Evidence: PMID 22345606

325. TAG lipase (1-18:1, 2-18:1, 3-16:0), lipid particle (r_3292), EC 3.1.1.-, 3.1.1.3
   triglyceride (1-18:1, 2-18:1, 3-16:0) + H2O → H+ + palmitate + diglyceride (1-18:1, 2-18:1)  (lipid particle)
   Genes: LDH1 [YBR204C] or TGL4 [YKR089C] or TGL3 [YMR313C] or TGL5 [YOR081C]
   Evidence: PMID 22345606

326. diacylglycerol acyltransferase (1-18:1, 2-18:1, 3-16:1), lipid particle (r_2415), EC 2.3.1.20, 2.3.1.22
   palmitoleoyl-CoA(4-) + diglyceride (1-18:1, 2-18:1) → CoA + triglyceride (1-18:1, 2-18:1, 3-16:1)  (lipid particle)
   Genes: DGA1 [YOR245C]
   Evidence: PMID 22345606

327. TAG lipase (1-18:1, 2-18:1, 3-16:1), lipid particle (r_3293), EC 3.1.1.-, 3.1.1.3
   triglyceride (1-18:1, 2-18:1, 3-16:1) + H2O → H+ + palmitoleate + diglyceride (1-18:1, 2-18:1)  (lipid particle)
   Genes: LDH1 [YBR204C] or TGL4 [YKR089C] or TGL3 [YMR313C] or TGL5 [YOR081C]
   Evidence: PMID 22345606

328. diacylglycerol acyltransferase (1-18:1, 2-18:1, 3-18:0), lipid particle (r_2423), EC 2.3.1.20, 2.3.1.22
   stearoyl-CoA + diglyceride (1-18:1, 2-18:1) → CoA + triglyceride (1-18:1, 2-18:1, 3-18:0)  (lipid particle)
   Genes: DGA1 [YOR245C]
   Evidence: PMID 22345606

329. TAG lipase (1-18:1, 2-18:1, 3-18:0), lipid particle (r_3294), EC 3.1.1.-, 3.1.1.3
   triglyceride (1-18:1, 2-18:1, 3-18:0) + H2O → H+ + stearate + diglyceride (1-18:1, 2-18:1)  (lipid particle)
   Genes: LDH1 [YBR204C] or TGL4 [YKR089C] or TGL3 [YMR313C] or TGL5 [YOR081C]
   Evidence: PMID 22345606

330. diacylglycerol acyltransferase (1-18:1, 2-18:1, 3-18:1), lipid particle (r_2431), EC 2.3.1.20, 2.3.1.22
   oleoyl-CoA + diglyceride (1-18:1, 2-18:1) → CoA + triglyceride (1-18:1, 2-18:1, 3-18:1)  (lipid particle)
   Genes: DGA1 [YOR245C]
   Evidence: PMID 22345606

331. TAG lipase (1-18:1, 2-18:1, 3-18:1), lipid particle (r_3295), EC 3.1.1.-, 3.1.1.3
   triglyceride (1-18:1, 2-18:1, 3-18:1) + H2O → H+ + oleate + diglyceride (1-18:1, 2-18:1)  (lipid particle)
   Genes: LDH1 [YBR204C] or TGL4 [YKR089C] or TGL3 [YMR313C] or TGL5 [YOR081C]
   Evidence: PMID 22345606

332. DAG lipase (1-18:1, 2-18:1), lipid particle (r_3303), EC 3.1.1.3
   diglyceride (1-18:1, 2-18:1) + H2O → H+ + oleate + 1-monoglyceride (18:1)  (lipid particle)
   Genes: TGL3 [YMR313C]
   Evidence: PMID 22345606

333. DGPP phosphatase (1-16:0, 2-16:1), vacuolar membrane (r_3224), EC 3.1.3.4, 3.1.3.81
   H2O + 1,2-diacylglycerol 3-diphosphate (1-16:0, 2-16:1) → phosphatidate (1-16:0, 2-16:1) + phosphate + 2 H+  (vacuolar membrane)
   Genes: DPP1 [YDR284C]
   Evidence: PMID 22345606
   Note: model.S(1658,1898) curated (PR #222)

334. PA kinase (1-16:0, 2-16:1), vacuolar membrane (r_3340)
   phosphatidate (1-16:0, 2-16:1) + H+ + ATP ⇌ ADP + 1,2-diacylglycerol 3-diphosphate (1-16:0, 2-16:1)  (vacuolar membrane)
   Note: model.S(1658,2942) curated (PR #222)

335. DGPP phosphatase (1-16:1, 2-16:1), vacuolar membrane (r_3225), EC 3.1.3.4, 3.1.3.81
   H2O + 1,2-diacylglycerol 3-diphosphate (1-16:1, 2-16:1) → phosphate + phosphatidate (1-16:1, 2-16:1) + 2 H+  (vacuolar membrane)
   Genes: DPP1 [YDR284C]
   Evidence: PMID 22345606
   Note: model.S(1658,1899) curated (PR #222)

336. PA kinase (1-16:1, 2-16:1), vacuolar membrane (r_3341)
   phosphatidate (1-16:1, 2-16:1) + H+ + ATP ⇌ ADP + 1,2-diacylglycerol 3-diphosphate (1-16:1, 2-16:1)  (vacuolar membrane)
   Note: model.S(1658,2943) curated (PR #222)

337. DGPP phosphatase (1-18:0, 2-16:1), vacuolar membrane (r_3226), EC 3.1.3.4, 3.1.3.81
   H2O + 1,2-diacylglycerol 3-diphosphate (1-18:0, 2-16:1) → phosphate + phosphatidate (1-18:0, 2-16:1) + 2 H+  (vacuolar membrane)
   Genes: DPP1 [YDR284C]
   Evidence: PMID 22345606
   Note: model.S(1658,1900) curated (PR #222)

338. PA kinase (1-18:0, 2-16:1), vacuolar membrane (r_3342)
   phosphatidate (1-18:0, 2-16:1) + H+ + ATP ⇌ ADP + 1,2-diacylglycerol 3-diphosphate (1-18:0, 2-16:1)  (vacuolar membrane)
   Note: model.S(1658,2944) curated (PR #222)

339. DGPP phosphatase (1-18:1, 2-16:1), vacuolar membrane (r_3227), EC 3.1.3.4, 3.1.3.81
   H2O + 1,2-diacylglycerol 3-diphosphate (1-18:1, 2-16:1) → phosphate + phosphatidate (1-18:1, 2-16:1) + 2 H+  (vacuolar membrane)
   Genes: DPP1 [YDR284C]
   Evidence: PMID 22345606
   Note: model.S(1658,1901) curated (PR #222)

340. PA kinase (1-18:1, 2-16:1), vacuolar membrane (r_3343)
   phosphatidate (1-18:1, 2-16:1) + H+ + ATP ⇌ ADP + 1,2-diacylglycerol 3-diphosphate (1-18:1, 2-16:1)  (vacuolar membrane)
   Note: model.S(1658,2945) curated (PR #222)

341. DGPP phosphatase (1-16:0, 2-18:1), vacuolar membrane (r_3228), EC 3.1.3.4, 3.1.3.81
   H2O + 1,2-diacylglycerol 3-diphosphate (1-16:0, 2-18:1) → phosphate + phosphatidate (1-16:0, 2-18:1) + 2 H+  (vacuolar membrane)
   Genes: DPP1 [YDR284C]
   Evidence: PMID 22345606
   Note: model.S(1658,1902) curated (PR #222)

342. PA kinase (1-16:0, 2-18:1), vacuolar membrane (r_3344)
   phosphatidate (1-16:0, 2-18:1) + H+ + ATP ⇌ ADP + 1,2-diacylglycerol 3-diphosphate (1-16:0, 2-18:1)  (vacuolar membrane)
   Note: model.S(1658,2946) curated (PR #222)

343. DGPP phosphatase (1-16:1, 2-18:1), vacuolar membrane (r_3229), EC 3.1.3.4, 3.1.3.81
   H2O + 1,2-diacylglycerol 3-diphosphate (1-16:1, 2-18:1) → phosphate + phosphatidate (1-16:1, 2-18:1) + 2 H+  (vacuolar membrane)
   Genes: DPP1 [YDR284C]
   Evidence: PMID 22345606
   Note: model.S(1658,1903) curated (PR #222)

344. PA kinase (1-16:1, 2-18:1), vacuolar membrane (r_3345)
   phosphatidate (1-16:1, 2-18:1) + H+ + ATP ⇌ ADP + 1,2-diacylglycerol 3-diphosphate (1-16:1, 2-18:1)  (vacuolar membrane)
   Note: model.S(1658,2947) curated (PR #222)

345. DGPP phosphatase (1-18:0, 2-18:1), vacuolar membrane (r_3230), EC 3.1.3.4, 3.1.3.81
   H2O + 1,2-diacylglycerol 3-diphosphate (1-18:0, 2-18:1) → phosphate + phosphatidate (1-18:0, 2-18:1) + 2 H+  (vacuolar membrane)
   Genes: DPP1 [YDR284C]
   Evidence: PMID 22345606
   Note: model.S(1658,1904) curated (PR #222)

346. PA kinase (1-18:0, 2-18:1), vacuolar membrane (r_3346)
   phosphatidate (1-18:0, 2-18:1) + H+ + ATP ⇌ ADP + 1,2-diacylglycerol 3-diphosphate (1-18:0, 2-18:1)  (vacuolar membrane)
   Note: model.S(1658,2948) curated (PR #222)

347. DGPP phosphatase (1-18:1, 2-18:1), vacuolar membrane (r_3231), EC 3.1.3.4, 3.1.3.81
   H2O + 1,2-diacylglycerol 3-diphosphate (1-18:1, 2-18:1) → phosphate + phosphatidate (1-18:1, 2-18:1) + 2 H+  (vacuolar membrane)
   Genes: DPP1 [YDR284C]
   Evidence: PMID 22345606
   Note: model.S(1658,1905) curated (PR #222)

348. PA kinase (1-18:1, 2-18:1), vacuolar membrane (r_3347)
   phosphatidate (1-18:1, 2-18:1) + H+ + ATP ⇌ ADP + 1,2-diacylglycerol 3-diphosphate (1-18:1, 2-18:1)  (vacuolar membrane)
   Note: model.S(1658,2949) curated (PR #222)

349. DGPP phosphatase (1-16:0, 2-16:1), Golgi membrane (r_3232), EC 3.1.3.-, 3.1.3.4
   H2O + 1,2-diacylglycerol 3-diphosphate (1-16:0, 2-16:1) → phosphatidate (1-16:0, 2-16:1) + phosphate + 2 H+  (Golgi membrane)
   Genes: LPP1 [YDR503C]
   Evidence: PMID 22345606
   Note: model.S(1640,1906) curated (PR #222)

350. PA kinase (1-16:0, 2-16:1), Golgi membrane (r_3332)
   phosphatidate (1-16:0, 2-16:1) + H+ + ATP ⇌ ADP + 1,2-diacylglycerol 3-diphosphate (1-16:0, 2-16:1)  (Golgi membrane)
   Note: model.S(1640,2934) curated (PR #222)

351. DGPP phosphatase (1-16:1, 2-16:1), Golgi membrane (r_3233), EC 3.1.3.-, 3.1.3.4
   H2O + 1,2-diacylglycerol 3-diphosphate (1-16:1, 2-16:1) → phosphate + phosphatidate (1-16:1, 2-16:1) + 2 H+  (Golgi membrane)
   Genes: LPP1 [YDR503C]
   Evidence: PMID 22345606
   Note: model.S(1640,1907) curated (PR #222)

352. PA kinase (1-16:1, 2-16:1), Golgi membrane (r_3333)
   phosphatidate (1-16:1, 2-16:1) + H+ + ATP ⇌ ADP + 1,2-diacylglycerol 3-diphosphate (1-16:1, 2-16:1)  (Golgi membrane)
   Note: model.S(1640,2935) curated (PR #222)

353. DGPP phosphatase (1-18:0, 2-16:1), Golgi membrane (r_3234), EC 3.1.3.-, 3.1.3.4
   H2O + 1,2-diacylglycerol 3-diphosphate (1-18:0, 2-16:1) → phosphate + phosphatidate (1-18:0, 2-16:1) + 2 H+  (Golgi membrane)
   Genes: LPP1 [YDR503C]
   Evidence: PMID 22345606
   Note: model.S(1640,1908) curated (PR #222)

354. PA kinase (1-18:0, 2-16:1), Golgi membrane (r_3334)
   phosphatidate (1-18:0, 2-16:1) + H+ + ATP ⇌ ADP + 1,2-diacylglycerol 3-diphosphate (1-18:0, 2-16:1)  (Golgi membrane)
   Note: model.S(1640,2936) curated (PR #222)

355. DGPP phosphatase (1-18:1, 2-16:1), Golgi membrane (r_3235), EC 3.1.3.-, 3.1.3.4
   H2O + 1,2-diacylglycerol 3-diphosphate (1-18:1, 2-16:1) → phosphate + phosphatidate (1-18:1, 2-16:1) + 2 H+  (Golgi membrane)
   Genes: LPP1 [YDR503C]
   Evidence: PMID 22345606
   Note: model.S(1640,1909) curated (PR #222)

356. PA kinase (1-18:1, 2-16:1), Golgi membrane (r_3335)
   phosphatidate (1-18:1, 2-16:1) + H+ + ATP ⇌ ADP + 1,2-diacylglycerol 3-diphosphate (1-18:1, 2-16:1)  (Golgi membrane)
   Note: model.S(1640,2937) curated (PR #222)

357. DGPP phosphatase (1-16:0, 2-18:1), Golgi membrane (r_3236), EC 3.1.3.-, 3.1.3.4
   H2O + 1,2-diacylglycerol 3-diphosphate (1-16:0, 2-18:1) → phosphate + phosphatidate (1-16:0, 2-18:1) + 2 H+  (Golgi membrane)
   Genes: LPP1 [YDR503C]
   Evidence: PMID 22345606
   Note: model.S(1640,1910) curated (PR #222)

358. PA kinase (1-16:0, 2-18:1), Golgi membrane (r_3336)
   phosphatidate (1-16:0, 2-18:1) + H+ + ATP ⇌ ADP + 1,2-diacylglycerol 3-diphosphate (1-16:0, 2-18:1)  (Golgi membrane)
   Note: model.S(1640,2938) curated (PR #222)

359. DGPP phosphatase (1-16:1, 2-18:1), Golgi membrane (r_3237), EC 3.1.3.-, 3.1.3.4
   H2O + 1,2-diacylglycerol 3-diphosphate (1-16:1, 2-18:1) → phosphate + phosphatidate (1-16:1, 2-18:1) + 2 H+  (Golgi membrane)
   Genes: LPP1 [YDR503C]
   Evidence: PMID 22345606
   Note: model.S(1640,1911) curated (PR #222)

360. PA kinase (1-16:1, 2-18:1), Golgi membrane (r_3337)
   phosphatidate (1-16:1, 2-18:1) + H+ + ATP ⇌ ADP + 1,2-diacylglycerol 3-diphosphate (1-16:1, 2-18:1)  (Golgi membrane)
   Note: model.S(1640,2939) curated (PR #222)

361. DGPP phosphatase (1-18:0, 2-18:1), Golgi membrane (r_3238), EC 3.1.3.-, 3.1.3.4
   H2O + 1,2-diacylglycerol 3-diphosphate (1-18:0, 2-18:1) → phosphate + phosphatidate (1-18:0, 2-18:1) + 2 H+  (Golgi membrane)
   Genes: LPP1 [YDR503C]
   Evidence: PMID 22345606
   Note: model.S(1640,1912) curated (PR #222)

362. PA kinase (1-18:0, 2-18:1), Golgi membrane (r_3338)
   phosphatidate (1-18:0, 2-18:1) + H+ + ATP ⇌ ADP + 1,2-diacylglycerol 3-diphosphate (1-18:0, 2-18:1)  (Golgi membrane)
   Note: model.S(1640,2940) curated (PR #222)

363. DGPP phosphatase (1-18:1, 2-18:1), Golgi membrane (r_3239), EC 3.1.3.-, 3.1.3.4
   H2O + 1,2-diacylglycerol 3-diphosphate (1-18:1, 2-18:1) → phosphate + phosphatidate (1-18:1, 2-18:1) + 2 H+  (Golgi membrane)
   Genes: LPP1 [YDR503C]
   Evidence: PMID 22345606
   Note: model.S(1640,1913) curated (PR #222)

364. PA kinase (1-18:1, 2-18:1), Golgi membrane (r_3339)
   phosphatidate (1-18:1, 2-18:1) + H+ + ATP ⇌ ADP + 1,2-diacylglycerol 3-diphosphate (1-18:1, 2-18:1)  (Golgi membrane)
   Note: model.S(1640,2941) curated (PR #222)